MNXR107736: P1,P4-bis(5'-nucleosyl)-tetraphosphate nucleotidohydrolase

Reaction: XTP + XMP + 6 H(+) = P(1),P(4)-bis(5'-xanthosyl) tetraphosphate + H2O
Mass and charge balanced.
Compounds:
- XTP (MNXM1102152; chebi:61314), C10H11N4O15P3, charge -4, SMILES O=C1NC(=O)C2=C(N1)N([C@@H]1O[C@H](COP(=O)([O-])OP(=O)([O-])OP(=O)([O-])[O-])[C@@H](O)[C@H]1O)C=N2
- XMP (MNXM1104385; chebi:57464), C10H11N4O9P, charge -2, SMILES O=C1NC(=O)C2=C(N1)N([C@@H]1O[C@H](COP(=O)([O-])[O-])[C@@H](O)[C@H]1O)C=N2
- H(+) (MNXM1; mnx:PROTON), H, charge 1, SMILES [H+]
- P(1),P(4)-bis(5'-xanthosyl) tetraphosphate (MNXM12557; chebi:28400), C20H26N8O23P4, charge 0, SMILES O=C1NC(=O)C2=C(N1)N([C@@H]1O[C@H](COP(=O)(O)OP(=O)(O)OP(=O)(O)OP(=O)(O)OC[C@H]3O[C@@H](N4C=NC5=C4NC(=O)NC5=O)[C@H](O)[C@@H]3O)[C@@H](O)[C@H]1O)C=N2
- H2O (WATER; mnx:WATER), H2O, charge 0, SMILES [H]O[H]
EC numbers: 3.6.1.17 (bis(5'-nucleosyl)-tetraphosphatase (asymmetrical))

The same reaction in each source database:
- KEGG R02805 (P1,P4-bis(5'-nucleosyl)-tetraphosphate nucleotidohydrolase): P1,P4-Bis(5'-xanthosyl) tetraphosphate + H2O <=> XTP + Xanthosine 5'-phosphate
- ModelSEED rxn02020 (P1,P4-Bis(5'-nucleosyl)-tetraphosphate nucleotidohydrolase; R02805): H2O + XppppX = H+ + XMP + XTP
